Candidate Homo sapiens genes, from OCR of the figure and alias matching: XBP1, EIF2A, ATF4, ATF6

Caption: The classic endoplasmic reticulum stress signaling pathway. In response to stress or physiological conditions, the endoplasmic reticulum molecular chaperone GRP78/Bip binds to three transmembrane ER resident pressure sensors (A) PERK, (B) IRE1, and (C) ATF6. When endoplasmic reticulum stress occurs, misfolded or unfolded proteins accumulate in the lumen of the ER, GRP78/Bip dissociates from these three pressure sensors and binds to misfolded or unfolded proteins, triggering the UPR. The extent to which ER stress and the UPR contribute to the NAFLD process may depend on the ability of the UPR to mitigate the damage that leads to disrupted ER homeostasis. (A) PERK phosphorylates eIF2α. To alleviate protein overload in the ER, phosphorylation of eIF2α reduces translation of mRNAs but can increase translation of some specific mRNAs, such as ATF4.(B) Accumulation of unfolded protein in ER induces oligomerization of IRE1α on ER membrane and autophosphorylation of IRE1α cytoplasmic structural domain, and autophosphorylation of IRE1α can further activate ribonuclease activity; and IRE1 has endonuclease activity, which will splice XBP1 mRNA into XBP1s, encoding transcription factors and activating expression of UPR target genes.(C) ATF6 moves as a vesicle from the ER to the Golgi apparatus, where it is cleaved by S1P and S2P then migrates to the nucleus to activate XBP1 and genes involved in ER protein folding and secretion, such as CHOP. ER, endoplasmic reticulum; UPR, unfolded protein response; S1P, site 1 protease; S2P, site 2 protease.
Paper: Endoplasmic reticulum stress in innate immune cells - a significant contribution to non-alcoholic fatty liver disease. Liangliang Zhou, et al. Front Immunol. 2022;13:951406. PMC9361020, F1
Pathway figure: Endoplasmic reticulum stress in innate immune cells - a significant contribution to non-alcoholic fatty liver disease
